Organism: Mus musculus
Source: UbiBrowser, known E3 ligase substrates

Substrates (8):
- Ccnb1 (cyclin B1): PMID 22199232
- Cdc20 (cell division cycle 20): PMID 22199232
- Dnmt1 (DNA methyltransferase 1): PMID 22199232
- Myf5 (myogenic factor 5): PMID 22199232
- Pttg1 (pituitary tumor-transforming gene 1): PMID 22199232
- Runx1 (runt related transcription factor 1): PMID 22199232
- Skil (SKI-like proto-oncogene): PMID 22199232
- Tk1 (thymidine kinase 1): PMID 22199232

E3 family: CDC20
E3 ubiquitin ligase: Fzr1 (fizzy and cell division cycle 20 related 1)
